calycosin-7-O-beta-D-glucoside
Mus musculus, Comparative Toxicogenomics Database, MeSH C526426

Calycosin-7-O-beta-D-glucoside results in decreased expression of protein:
- Bcl2, Cat, Gpt, Txn1 (PMID 36812960)

Calycosin-7-O-beta-D-glucoside results in increased expression of mRNA:
- Bax, Casp3 (PMID 36812960)

Calycosin-7-O-beta-D-glucoside results in decreased expression of mRNA:
- Bcl2, Txn1 (PMID 36812960)

Calycosin-7-O-beta-D-glucoside results in increased expression of protein:
- Bax (PMID 36812960)

Calycosin-7-O-beta-D-glucoside results in increased cleavage of protein:
- Casp3 (PMID 36812960)

Effects on cell and tissue processes:
- calycosin-7-O-beta-D-glucoside results in increased detection of oxidative stress, in Serum (PMID 36812960)
- [calycosin-7-O-beta-D-glucoside results in increased detection of oxidative stress] which results in increased abundance of Malondialdehyde, in Serum (PMID 36812960)
